# beta-O-GlcNAcylated WTA
KEGG glycan G13176
Also called: (GlcNAc)2 (Gro)2 (ManNAc)1 (Rib-ol)1 (*)1 (P)3 (PP-Und)1

Properties
  Composition: (GlcNAc)2 (Gro)2 (ManNAc)1 (Rib-ol)1 (*)1 (P)3 (PP-Und)1

Pathways
  Teichoic acid biosynthesis (map00552)

Comment
  Same as: C21849

References
  Sobhanifar S et al. Structure and mechanism of Staphylococcus aureus TarM, the wall teichoic acid alpha-glycosyltransferase. Proc Natl Acad Sci U S A 112:E576-85 (2015) PMID:25624472
  van Dalen R et al. Wall Teichoic Acid in Staphylococcus aureus Host Interaction. Trends Microbiol 28:985-998 (2020) PMID:32540314
  Sobhanifar S et al. Structure and Mechanism of Staphylococcus aureus TarS, the Wall Teichoic Acid beta-glycosyltransferase Involved in Methicillin Resistance. PLoS Pathog 12:e1006067 (2016) PMID:27973583
